Organism: Homo sapiens
Source: CORUM
Cell line: COS-7 cells
Purification: coimmunoprecipitation; molecular sieving
Reference: PMID 12559565

Subunits (4):
- MKLN1 (muskelin 1): Muskelin
- MPHOSPH8 (M-phase phosphoprotein 8): M-phase phosphoprotein 8
- GID8 (GID complex subunit 8 homolog): Glucose-induced degradation protein 8 homolog
- RANBP9 (RAN binding protein 9): Ran-binding protein 9

Complex: HSMpp8-Muskelin-RANBPM-TWA1 complex
This complex might play a role in RanGTPase cycle. RanGTPase has been reported to be essential for cell viability and its over-expression is linked to tumorigenesis (PMID: 20300488). The orthologous human proteins were used (PMID:12559565).
Synonyms: GID8-MKLN1-MPHOSPH8-RANBP9 complex
Functions: microtubule cytoskeleton organization; protein binding; cytoplasm
